Reaction: NAD(P) (MNXM137) + shikimate (MNXM602) = NAD(P)H (MNXM162231)
Not balanced or not checked.

The same reaction in each source database:
- ModelSEED: Shikimate + NAD-P-OR-NOP = H+ + NADH-P-OR-NOP

Names: quinate/shikimate dehydrogenase [NAD(P)(+)]
EC numbers: 1.1.1.282 (quinate/shikimate dehydrogenase [NAD(P)(+)])
Source identifiers: ModelSEED rxn44286
MetaNetX MNXR185644
